# Desmoglein-1 (gene DSG1, UniProt Q02413, HMDBP07658, locus 18q12.1); also called Cadherin family member 4, DG1, DGI, Desmosomal glycoprotein 1, Pemphigus foliaceus antigen

Organism: Homo sapiens
Location: Cell membrane; Single-pass type I membrane protein; Cell junction; desmosome
General function: Involved in calcium ion binding
Specific function: Component of intercellular desmosome junctions. Involved in the interaction of plaque proteins and intermediate filaments mediating cell-cell adhesion
Domains: Cadherin (PF00028), Cadherin_C (PF01049)

## Associated metabolites
Calcium

## Gene Ontology
Component: cell part; membrane; plasma membrane
Function: ion binding; cation binding; metal ion binding; binding; calcium ion binding
Process: cellular process; cell adhesion; cell-cell adhesion; homophilic cell adhesion

## References
PMID 19369195, PMID 16740002, PMID 16177791, PMID 1711210, PMID 1770008, PMID 10332028